MNXR178348: RXN-9675.c

Reaction: butan-2-one (MNXM146122) + hydrogen cyanide (MNXM727657) = 2-hydroxy-2-methylbutanenitrile (MNXM726886)
Mass and charge balanced.
EC numbers: 4.1.2.37 (Transferred entry: 4.1.2.46 and 4.1.2.47)

The same reaction in each source database:
- Rhea 77467: butan-2-one + hydrogen cyanide = 2-hydroxy-2-methylbutanenitrile
- ModelSEED rxn28490 (RXN-9675.c): 2-Hydroxy-2-methylbutyronitriles = HCN + MEK
